Organism: Shigella boydii serotype 4 (strain Sb227)

Sub-pathway: UDP from UMP (UMPK route)
Step 1 of 1: Uridylate kinase, gene pyrH (SBO_0159), UniProt Q325W9, EC 2.7.4.22
  UMP + ATP = UDP + ADP [RHEA:24400]
  Regulation: Allosterically activated by GTP. Inhibited by UTP.
  Location: Cytoplasm
  Function: Catalyzes the reversible phosphorylation of UMP to UDP.
  Evidence for the pathway: by sequence model

Sub-pathway: CTP from UDP
Step 2 of 2: CTP synthase, gene pyrG (SBO_2661), UniProt Q31XL0, EC 6.3.4.2
  UTP + L-glutamine + ATP + H2O = CTP + L-glutamate + ADP + phosphate + 2 H(+) [RHEA:26426]
  L-glutamine + H2O = L-glutamate + NH4(+) [RHEA:15889]
  UTP + NH4(+) + ATP = CTP + ADP + phosphate + 2 H(+) [RHEA:16597]
  Regulation: Allosterically activated by GTP, when glutamine is the substrate; GTP has no effect on the reaction when ammonia is the substrate. The allosteric effector GTP functions by stabilizing the protein conformation that binds the tetrahedral intermediate(s) formed during glutamine hydrolysis. Inhibited by the product CTP, via allosteric rather than competitive inhibition.
  Function: Catalyzes the ATP-dependent amination of UTP to CTP with either L-glutamine or ammonia as the source of nitrogen. Regulates intracellular CTP levels through interactions with the four ribonucleotide triphosphates.
  Evidence for the pathway: by sequence model

Pathway: CTP biosynthesis via de novo pathway (pyrimidine metabolism) in Shigella boydii serotype 4 (strain Sb227).
